IMOL S-140
Homo sapiens, Comparative Toxicogenomics Database, MeSH C011582

IMOL S-140 results in increased expression of mRNA:
- ATP5F1A, CASP9, CCND2, DSP, GADD45G, GSC, HMOX1, IGFBP5, MKI67, PINX1, SOD1, STMN1, TERF1, TNKS2 (PMID 31549646)
- CYP11A1, CYP19A1 (PMID 22446829)

IMOL S-140 results in decreased expression of mRNA:
- BCL2, BCL2L11, EPO, ERCC3, ERCC5, LDHA, MAPK14, SNAI1, VEGFC (PMID 31549646)
- SULT1E1, SULT2A1 (PMID 22446829)

IMOL S-140 results in increased expression of protein:
- CASP3, CASP9, TP53 (PMID 31549646)

IMOL S-140 results in increased activity of protein:
- ESR1 (PMID 24844797)

Interactions in context:
- [IMOL S-140 co-treated with triphenyl phosphate co-treated with tris(chloroethyl)phosphate co-treated with diphenylcresyl phosphate co-treated with tert-butylphenyl diphenyl phosphate co-treated with tri-xylenyl phosphate] results in increased expression of CYP11A1 mRNA (PMID 38603619)
- [IMOL S-140 co-treated with triphenyl phosphate co-treated with tris(chloroethyl)phosphate co-treated with diphenylcresyl phosphate co-treated with tert-butylphenyl diphenyl phosphate co-treated with tri-xylenyl phosphate] results in increased expression of CYP19A1 mRNA (PMID 38603619)
- [IMOL S-140 co-treated with triphenyl phosphate co-treated with tris(chloroethyl)phosphate co-treated with diphenylcresyl phosphate co-treated with tert-butylphenyl diphenyl phosphate co-treated with tri-xylenyl phosphate] inhibits the reaction [Bucladesine results in increased expression of STAR mRNA] (PMID 38603619)
- [IMOL S-140 co-treated with triphenyl phosphate co-treated with tris(chloroethyl)phosphate co-treated with diphenylcresyl phosphate co-treated with tert-butylphenyl diphenyl phosphate co-treated with tri-xylenyl phosphate] results in increased expression of STAR mRNA (PMID 38603619)

Effects on cell and tissue processes:
- [IMOL S-140 co-treated with triphenyl phosphate co-treated with tris(chloroethyl)phosphate co-treated with diphenylcresyl phosphate co-treated with tert-butylphenyl diphenyl phosphate co-treated with tri-xylenyl phosphate] results in increased lipid droplet formation, in Granulosa Cells, Cell Line, Tumor, Lipid Droplets (PMID 38603619)
- [IMOL S-140 co-treated with triphenyl phosphate co-treated with tris(chloroethyl)phosphate co-treated with diphenylcresyl phosphate co-treated with tert-butylphenyl diphenyl phosphate co-treated with tri-xylenyl phosphate] results in decreased lysosome, in Granulosa Cells, Cell Line, Tumor, Lysosomes (PMID 38603619)
- IMOL S-140 results in increased lysosome, in Hep G2 Cells, Lysosomes (PMID 38518089)
- IMOL S-140 results in increased mitochondrion, in Hep G2 Cells, Mitochondria (PMID 38518089)
- IMOL S-140 results in increased negative regulation of cell population proliferation, in Hep G2 Cells (PMID 31549646)
- IMOL S-140 results in increased negative regulation of mitochondrial membrane potential, in Hep G2 Cells (PMID 31549646)
- IMOL S-140 results in increased positive regulation of apoptotic process, in Hep G2 Cells (PMID 31549646)
- IMOL S-140 results in increased positive regulation of cytosolic calcium ion concentration, in Hep G2 Cells (PMID 31549646)
- [[IMOL S-140 co-treated with triphenyl phosphate co-treated with tris(chloroethyl)phosphate co-treated with diphenylcresyl phosphate co-treated with tert-butylphenyl diphenyl phosphate co-treated with tri-xylenyl phosphate] results in increased positive regulation of estradiol secretion] which results in increased secretion of Estradiol, in Granulosa Cells, Cell Line, Tumor, Lipid Droplets (PMID 38603619)
- IMOL S-140 results in increased positive regulation of nitric oxide biosynthetic process, in Hep G2 Cells (PMID 31549646)
- [[IMOL S-140 co-treated with triphenyl phosphate co-treated with tris(chloroethyl)phosphate co-treated with diphenylcresyl phosphate co-treated with tert-butylphenyl diphenyl phosphate co-treated with tri-xylenyl phosphate] results in increased positive regulation of progesterone secretion] which results in increased secretion of Progesterone, in Granulosa Cells, Cell Line, Tumor, Lipid Droplets (PMID 38603619)
- IMOL S-140 results in increased positive regulation of reactive oxygen species biosynthetic process, in Hep G2 Cells (PMID 31549646)
- [IMOL S-140 affects reactive oxygen species metabolic process] which results in decreased abundance of Reactive Oxygen Species, in Hep G2 Cells (PMID 38518089)
